EC 3.4.24.41: atrolysin B (BRENDA)
Reaction: Cleavage of His5-/-Leu, His10-/-Leu, Ala14-/-Leu, Tyr16-/-Leu and Gly23-/-Phe of insulin B chain; identical to the cleavage of insulin B chain by atrolysin C. Also cleaves -/-Ser bonds in glucagon
Class: Hydrolases > Acting on peptide bonds (peptidases) > Metalloendopeptidases
Synonyms: Crotalus atrox metalloendopeptidase b, Hemorrhagic toxin b, hemorrhagic toxin b metalloproteinase, HT-b

Protein:
- Crotalus atrox [Fox 2004, Aung 2010]
- Western diamondback rattlesnake; Crotalus atrox [Fox 1995, Bjarnason 1988, Bjarnason 1978]

Natural substrates and products:
- Basement membranes surrounding capillaries + H2O -> ? (involved in disruption of capillary membranes, together with atrolysins C and E member of the class P-I hemorrhagic toxins, most abundant hemorrhagic toxin in the venom); Crotalus atrox [Fox 1995]

Substrates and products:
- no hydrolysis of fibrin; Crotalus atrox [Fox 1995, Bjarnason 1988]
- no hydrolysis of fibronectin; Crotalus atrox [Bjarnason 1988]
- no signficant degradation of fibrin; Crotalus atrox [Fox 2004]
- possesses hemorrhagic, proteolytic and myonecrotic activity; Crotalus atrox [Fox 1995]
- Basement membrane preparation + H2O -> Soluble peptides; Crotalus atrox [Fox 1995]
- Basement membrane preparation + H2O -> Soluble peptides (poor substrate: component band a); Crotalus atrox [Bjarnason 1988]
- Dimethylcasein + H2O -> ?; Crotalus atrox [Bjarnason 1978, Fox 2004]
- Fibrinogen + H2O -> ?; Crotalus atrox [Fox 2004]
- Fibrinogen + H2O -> Hydrolyzed fibrinogen; Crotalus atrox [Fox 1995]
- Gelatin + H2O -> ?; Crotalus atrox [Fox 2004]
- Laminin + H2O -> ?; Crotalus atrox [Fox 1995]
- Laminin + H2O -> ? (basement membrane component, poor substrate); Crotalus atrox [Bjarnason 1988]
- Nidogen + H2O -> ? (basement membrane component); Crotalus atrox [Fox 1995, Bjarnason 1988]
- o-aminobenzoyl-Ala-Gly-Leu-Ala-nitrobenzylamide + H2O -> o-aminobenzoyl-Ala-Gly-Leu + Ala-nitrobenzylamide; Crotalus atrox [Fox 2004]
- Oxidized insulin B-chain + H2O -> ?; Crotalus atrox [Fox 2004]
- Oxidized insulin B-chain + H2O -> ? (cleavage sites: His5-Leu6, His10-Leu11, Ala14-Leu15, Tyr16-Leu17 (atrolysin A and C cleave the same bonds) and Gly23-Phe24 (atrolysin C, EC 3.4.24.42 cleaves the same bond)); Crotalus atrox [Bjarnason 1988]

Metals and ions:
- Zn2+ (0.82 mol zinc/mol enzyme); Crotalus atrox [Bjarnason 1978]
- Zn2+ (zinc metalloproteinase, 1 mol zinc/mol enzyme); Crotalus atrox [Fox 1995, Bjarnason 1988]

Inhibitors (-):
- 1,10-phenanthroline; Crotalus atrox [Fox 1995, Bjarnason 1988, Bjarnason 1978]
- 1,10-phenanthroline (inhibits proteolytic and hemorrhagic activities); Crotalus atrox [Fox 2004]
- EDTA; Crotalus atrox [Fox 1995, Bjarnason 1988, Bjarnason 1978]
- EDTA (inhibits proteolytic and hemorrhagic activities); Crotalus atrox [Fox 2004]
- Hemorrhagic toxin inhibitor from Crotalus atrox; Crotalus atrox [Fox 1995, Bjarnason 1988]
- rosmarinic acid (isolated from a methanolic extract of Argusia argentea (Boraginaceae) which significantly inhibits snake venom-induced hemorrhage; significantly inhibits the hemorrhagic effect of crude venom of Crotalus atrox and others as well as snake venom metalloproteinase HT-b); Crotalus atrox [Aung 2010]

kcat:
- 0.0267 s-1 for oxidized insulin B-chain (Gly23-Phe24 bond); Crotalus atrox [Bjarnason 1988]
- 0.0317 s-1 for oxidized insulin B-chain (His5-Leu6 bond); Crotalus atrox [Bjarnason 1988]
- 0.132 s-1 for oxidized insulin B-chain (His10-Leu11 bond); Crotalus atrox [Bjarnason 1988]
- 0.803 s-1 for oxidized insulin B-chain (Ala14-Leu15 bond); Crotalus atrox [Bjarnason 1988]
- 1.02 s-1 for oxidized insulin B-chain (Tyr16-Leu17 bond); Crotalus atrox [Bjarnason 1988]

Source tissue:
- venom; Crotalus atrox [Fox 1995, Bjarnason 1988, Bjarnason 1978, Fox 2004]

Post-translational modification:
- no glycoprotein; Crotalus atrox [Fox 1995]

Subunits:
- monomer (1 * 24000, Crotalus atrox, SDS-PAGE); Crotalus atrox [Fox 1995, Bjarnason 1988, Bjarnason 1978]

Molecular weight:
- 19000 Da (Crotalus atrox, gel filtration); Crotalus atrox [Bjarnason 1978]
- 24000 Da (1 * 24000, Crotalus atrox, SDS-PAGE); Crotalus atrox [Fox 1995, Bjarnason 1988, Bjarnason 1978]
- 24000 Da (SDS-PAGE); Crotalus atrox [Fox 2004]
- 29300 Da (Crotalus atrox, minimal MW calculated from zinc content); Crotalus atrox [Bjarnason 1978]

pH optimum:
- basic pI; Crotalus atrox [Bjarnason 1988]
- pI: 8.2, estimated from amino acid sequence; Crotalus atrox [Fox 1995]

Temperature optimum:
- 37 °C (assay at); Crotalus atrox [Bjarnason 1988]

Purification:
- by ion-exchange chromatography and gel filtration; Crotalus atrox [Fox 2004]
- from lyophilized crude venom; Crotalus atrox [Fox 1995, Bjarnason 1978]

Application:
- medicine (less potent hemorrhagic toxin, degradation of the basement membrane structure surrounding capillaries in muscle tissue); Crotalus atrox [Fox 2004]

Names used:
- Hemorrhagic toxin b; Crotalus atrox [Fox 2004]
- hemorrhagic toxin b metalloproteinase; Crotalus atrox [Aung 2010]
- HT-b; Crotalus atrox [Fox 2004, Aung 2010]

References:
[Fox 1995] Fox, J.W.; Bjarnason, J.B. Atrolysins: metalloproteinases from Crotalus atrox venom (1995), Methods Enzymol., 248, 368-387.
[Bjarnason 1988] Bjarnason, J.B.; Hamilton, D.; Fox, J.W. Studies on the mechanism of hemorrhage production by five proteolytic hemorrhagic toxins from Crotalus atrox venom (1988), Biol. Chem. Hoppe-Seyler, 369, 121-129.
[Bjarnason 1978] Bjarnason, J.B.; Tu, A.T. Hemorrhagic toxins from Western diamondback rattlesnake (Crotalus atrox) venom: isolation and characterization of five toxins and the role of zinc in hemorrhagic toxin e (1978), Biochemistry, 17, 3395-3404.
[Fox 2004] Fox, J.W.; Bjarnason, J.B. Atrolysin B (2004), Handbook Of Proteolytic Enzymes(Barrett,A. J. ,Rawlings,N. D. ,Woessner,J. F. ,Eds. )Academic Press, 1, 670-671.
[Aung 2010] Aung, H.T.; Nikai, T.; Niwa, M.; Takaya, Y. Rosmarinic acid in Argusia argentea inhibits snake venom-induced hemorrhage (2010), J. Nat. Med., 64, 482-486.